A biosynthetic gene cluster
Organism: Sorangium cellulosum (NCBI taxon 56)
Biosynthetic class: NRPS, Type I (release by macrolactonization); PKS, Type I
Locus: GQ981380.1, positions 17491-76320. Evidence linking the locus to the compound: Knock-out studies
Annotation: completeness complete, quality questionable.

Genes, in cluster order
- tgaE (ADH04638.1; 357 aa, - strand): monooxygenase. role: tailoring (shown by knock-out)
- tgaA (ADH04639.1; 8551 aa, + strand): TgaA. role: scaffold biosynthesis; domain order PKS_PP - PKS_KS(Hybrid-KS) - PKS_AT - PKS_AT - PKS_DH - PKS_KR - PKS_PP - PKS_KS(Modular-KS) - PKS_AT - PKS_DH - ACP - PKS_KS(Modular-KS) - PKS_AT - PKS_DH - PKS_KR - PKS_PP - PKS_KS(Modular-KS) - PKS_AT - PKS_KR - ACP - PKS_KS(Modular-KS) - PKS_AT - PKS_KR - ACP - PKS_Docking_Cterm
- tgaB (ADH04640.1; 3427 aa, + strand): TgaB. role: scaffold biosynthesis; domain order PKS_KS(Modular-KS) - PKS_AT - PKS_KR - PKS_PP - PKS_KS(Modular-KS) - PKS_AT - PKS_DH - PKS_KR - ACP - PKS_Docking_Cterm
- tgaC (ADH04641.1; 6663 aa, + strand): TgaC. role: scaffold biosynthesis (shown by knock-out); domain order PKS_KS(Modular-KS) - PKS_AT - PKS_KR - PKS_PP - PKS_KS(Modular-KS) - PKS_AT - PKS_KR - PKS_PP - Heterocyclization - AMP-binding - PKS_PP - PKS_KS(Modular-KS) - PKS_AT - PKS_DH - PKS_KR - ACP - Thioesterase
- tgaD (ADH04642.1; 387 aa, + strand): alcohol dehydrogenase. role: tailoring (shown by knock-out)

Assembly line
Module 1 on tgaA (PKS modular): ketosynthase - acyltransferase - ketoreductase (stereochemistry A) - dehydratase - enoylreductase - ACP
Module 2 on tgaA (PKS modular): ketosynthase - acyltransferase - dehydratase - ACP
Module 3 on tgaA (PKS modular): ketosynthase - acyltransferase - ketoreductase (stereochemistry A) - dehydratase - ACP
Module 4 on tgaA (PKS modular): ketosynthase - acyltransferase - ketoreductase (stereochemistry A) - ACP
Module 5 on tgaA (PKS modular): ketosynthase - acyltransferase - ketoreductase (stereochemistry A) - ACP
Module 6 on tgaB (PKS modular): ketosynthase - acyltransferase - ketoreductase (stereochemistry B) - ACP
Module 7 on tgaB (PKS modular): ketosynthase - acyltransferase - ketoreductase (stereochemistry A) - ACP
Module 8 on tgaC (PKS modular): ketosynthase - acyltransferase - ketoreductase (stereochemistry B) - ACP
Module 9 on tgaC (PKS modular): ketosynthase - acyltransferase - ketoreductase (stereochemistry B) - ACP
Module 10 on tgaC (NRPS type1): condensation (Heterocyclization) - adenylation selecting cysteine [Sequence-based prediction] - oxidase
Module 11 on tgaC (PKS modular): ketosynthase - acyltransferase - ketoreductase (stereochemistry A) - ACP

References: PMID 20416506

This cluster makes thuggacin A (MIBiG BGC0001051).

Compounds
- thuggacin A: C35H53NO7S, 631.3543 Da; SMILES CCCCCC\C1=C/C2=CSC(=N2)C(C)C(O)CC(O)\C=C\C=C/CC(OC1=O)C(O)C(O)C(C)C(O)C(\C)=C\C(\C)=C\C; bioactivity: antibacterial; database ids npatlas:NPA09721